Pathway figure: Glucose-stimulated insulin secretion pathway
Paper: Regulation of pancreatic β-cell function and mass dynamics by prostaglandin signaling. Bethany A. Carboneau, et al. J Cell Commun Signal. 2017 Jun;11(2):105-116. PMC5440348, F2

Caption: Glucose-stimulated insulin secretion pathway. Glucose enters the β-cell via GLUT2 (mouse) or GLUT1 (human) where it is phosphorylated to glucose-6-phosphate by glucokinase. Glucose-6-phosphate is metabolized in the mitochondria, generating ATP. An increase in the ATP/ADP ratio leads to closure of KATP channels, membrane depolarization, and subsequent opening of voltage-dependent Ca2+ channels. Increased cytosolic Ca2+ levels triggers insulin granule release. ATP can also lead to formation of cAMP. cAMP signals via protein kinase A (PKA) or exchange factor directly activated by cAMP (Epac) 2 and can amplify insulin secretion. Hollow block arrows represent components also regulated by PGs that may be involved in altering insulin release
